(GlcN)1 (LIdoA)1 (S)4
KEGG glycan G09290

## Properties
* Mass: 675.6
* Composition: (GlcN)1 (LIdoA)1 (S)4
